Tyr-Ile-Leu (Homo sapiens): relations recorded in Recon X
The pairs below are inferred automatically from reactions and complexes. Any citations are for those, not for the pair itself.

Tyr-Ile-Leu is produced from neurotensin [PMID 8869556, 9257187, 11284698].
Tyr-Ile-Leu is used to produce neurotensin [PMID 8869556, 9257187, 11284698].